Epstein-Barr Virus_Encoded LMP1 Upregulates MicroRNA-21 to Promote the Resistance of Nasopharyngeal Carcinoma Cells to Cisplatin-Induced Apoptosis by Suppressing PDCD4 and Fas-L
Epstein-Barr Virus_Encoded LMP1 Upregulates MicroRNA-21 to Promote the Resistance of Nasopharyngeal Carcinoma Cells to Cisplatin-Induced Apoptosis by Suppressing PDCD4 and Fas-L . Guang-Da Yang, et al. PLoS One. 2013;8(10):e78355. PMC3806812, F6

LMP1 activates the PI3K/AKT signaling pathway, which causes the phosphorylation of FOXO3a. Phosphorylated FOXO3a then translocates from the cytosol to the nucleus and will most likely be degraded. The reduction of FOXO3a in the nucleus results in miR-21 production, which, then functions to reduce PDCD4 and Fas-L expression. These proteins are involved in mitochondrial and membrane-mediated apoptosis, leading to resistance to apoptosis and cisplatin in NPC cells (indicated by the solid lines). The ability to protect host cells from apoptosis is essential for EBV to establish its persistent latent infection, and therefore proapoptotic PDCD4 and Fas-L are usually the key target genes regulated by EBV in latency (indicated by dashed lines). This newly discovered signaling pathway should provide potential drug targets for sensitizing cancer cells to apoptosis and overcoming chemoresistance in LMP1-activated NPC cells.

Possible Homo sapiens genes, matched automatically to the figure's text: FASLG, PDCD4, FOXO3
